Glutathione Disulfide
Mus musculus, Comparative Toxicogenomics Database, MeSH D019803

Glutathione Disulfide results in increased activity of protein:
- Alox12 (PMID 19373248)

Glutathione Disulfide results in increased glutathionylation of protein:
- Alox12 (PMID 19373248)

Glutathione Disulfide results in decreased activity of protein:
- Fas (PMID 10385654)

Interactions in context:
- ABCC1 protein affects the reaction [AGT protein results in decreased abundance of Glutathione Disulfide] (PMID 17272743)
- AGT protein results in decreased abundance of Glutathione Disulfide (PMID 17272743)
- AGT protein results in increased export of Glutathione Disulfide (PMID 17272743)
- ALOX12 protein affects the susceptibility to Glutathione Disulfide (PMID 19373248)
- GLRX protein affects the susceptibility to Glutathione Disulfide (PMID 19373248)
- [[Carmustine results in decreased activity of GSR protein] which co-treated with Oligodeoxyribonucleotides analog] results in increased abundance of Glutathione Disulfide (PMID 12477282)
- [[Cyclophosphamide co-treated with Cisplatin co-treated with Carmustine] results in decreased activity of GSR protein] which results in increased abundance of Glutathione Disulfide (PMID 12114195)
- [NFE2L2 protein affects the susceptibility to [Air Pollutants results in increased abundance of Particulate Matter]] which affects the abundance of Glutathione Disulfide (PMID 35204234)
- Glutathione Disulfide promotes the reaction [Oligodeoxyribonucleotides analog results in increased activity of [NFKB1 protein binds to NFKB1 protein]] (PMID 12477282)
- Glutathione Disulfide promotes the reaction [Oligodeoxyribonucleotides analog results in increased activity of [NFKB1 protein binds to RELA protein]] (PMID 12477282)
- NGF protein affects the abundance of Glutathione Disulfide (PMID 23472850)
- manganese(III)-tetrakis(4-benzoic acid)porphyrin inhibits the reaction [SLC2A4 gene mutant form results in increased abundance of Glutathione Disulfide] (PMID 22221582)
- SLC2A4 gene mutant form results in increased abundance of Glutathione Disulfide (PMID 22221582)

Effects on cell and tissue processes:
- [[Vehicle Emissions results in increased abundance of Particulate Matter] which affects amino acid metabolic process] which results in increased abundance of Glutathione Disulfide, in Myocytes, Cardiac, Cell Line (PMID 36246901)
- [perfluorooctane sulfonic acid results in decreased cell redox homeostasis] which results in increased abundance of Glutathione Disulfide, in Liver (PMID 31926186)
- [[lead acetate results in increased abundance of Lead] which results in increased detection of oxidative stress] which results in increased abundance of Glutathione Disulfide, in Testis (PMID 36484981)
- [[lead acetate results in increased abundance of Lead] which results in increased detection of oxidative stress] which results in increased abundance of Glutathione Disulfide, in Spermatozoa (PMID 36484981)
- Melatonin affects the reaction [[[SELENOM protein affects the susceptibility to Nickel] which affects detection of oxidative stress] which affects the abundance of Glutathione Disulfide], in Spleen (PMID 36504304)
- Melatonin inhibits the reaction [[Nickel results in increased detection of oxidative stress] which results in decreased abundance of Glutathione Disulfide], in Spleen (PMID 36504304)
- [Nickel results in increased detection of oxidative stress] which results in decreased abundance of Glutathione Disulfide, in Spleen (PMID 36504304)
- [Nicotine results in increased detection of oxidative stress] which results in increased abundance of Glutathione Disulfide, in Peritoneum, Macrophages (PMID 19778253)
- [[SELENOM protein affects the susceptibility to Nickel] which affects detection of oxidative stress] which affects the abundance of Glutathione Disulfide, in Spleen (PMID 36504304)
- Taurine inhibits the reaction [[[lead acetate results in increased abundance of Lead] which results in increased detection of oxidative stress] which results in increased abundance of Glutathione Disulfide], in Testis (PMID 36484981)
- Taurine inhibits the reaction [[[lead acetate results in increased abundance of Lead] which results in increased detection of oxidative stress] which results in increased abundance of Glutathione Disulfide], in Spermatozoa (PMID 36484981)
- [Acetaminophen results in decreased glutathione biosynthetic process] which results in decreased abundance of Glutathione Disulfide, in Liver (PMID 31809757)
- PDK4 protein affects the reaction [[Acetaminophen results in decreased glutathione biosynthetic process] which results in decreased abundance of Glutathione Disulfide], in Liver (PMID 31809757)
- [[Potassium Dichromate results in increased abundance of chromium hexavalent ion] which affects glutathione biosynthetic process] which results in increased abundance of Glutathione Disulfide, in Liver (PMID 31756458)
- [2,3,7,8-tetrachlorodibenzofuran affects glutathione metabolic process] which results in increased abundance of Glutathione Disulfide, in Liver (PMID 39140734)
- 2-(4-morpholinyl)-8-phenyl-4H-1-benzopyran-4-one inhibits the reaction [rottlerin inhibits the reaction [[trimethyltin results in increased glutathione metabolic process] which results in increased abundance of Glutathione Disulfide]], in Hippocampus (PMID 25895139)
- [AADAC protein affects glutathione metabolic process] which affects the abundance of Glutathione Disulfide, in Liver (PMID 39367970)
- AADAC protein affects the reaction [[Acetaminophen affects glutathione metabolic process] which results in increased abundance of Glutathione Disulfide], in Liver (PMID 39367970)
- AADAC protein affects the reaction [[Carbon Tetrachloride affects glutathione metabolic process] which results in increased abundance of Glutathione Disulfide], in Liver (PMID 39367970)
- [Acetaminophen affects glutathione metabolic process] results in decreased abundance of [Glutathione co-treated with Glutathione Disulfide], in Liver (PMID 29739258)
- [Acetaminophen affects glutathione metabolic process] which results in increased abundance of Glutathione Disulfide, in Liver (PMID 27002509, 28687253, 32677766)
- [Arsenic Trioxide affects glutathione metabolic process] which results in increased abundance of Glutathione Disulfide, in Liver (PMID 25542264)
- [Arsenic Trioxide affects glutathione metabolic process] which results in increased abundance of Glutathione Disulfide, in Kidney (PMID 25542264)
- astragaloside A inhibits the reaction [[[Iron-Dextran Complex results in increased abundance of Iron] which affects glutathione metabolic process] which results in increased abundance of Glutathione Disulfide], in Retina (PMID 33285147)
- beta Carotene inhibits the reaction [[Arsenic Trioxide affects glutathione metabolic process] which results in increased abundance of Glutathione Disulfide], in Liver (PMID 25542264)
- beta Carotene inhibits the reaction [[Arsenic Trioxide affects glutathione metabolic process] which results in increased abundance of Glutathione Disulfide], in Kidney (PMID 25542264)
- [Cadmium affects glutathione metabolic process] which results in decreased abundance of Glutathione Disulfide, in Kidney (PMID 37270049)
- [Cadmium Chloride affects glutathione metabolic process] which results in decreased abundance of Glutathione Disulfide, in Kidney Tubules, Proximal (PMID 26235813)
- [Cadmium Chloride affects glutathione metabolic process] which results in increased abundance of Glutathione Disulfide, in Testis, Cell Line, Transformed (PMID 36731763)
- Calcitriol inhibits the reaction [[perfluorooctane sulfonic acid results in increased glutathione metabolic process] which results in increased abundance of Glutathione Disulfide], in Testis (PMID 36321694)
- [Cannabidiol affects glutathione metabolic process] which results in increased abundance of Glutathione Disulfide, in Liver (PMID 31052254)
- [Carbon Tetrachloride affects glutathione metabolic process] which results in increased abundance of Glutathione Disulfide, in Liver (PMID 39367970)
- [Chlorodiphenyl (54% Chlorine) affects glutathione metabolic process] which results in increased abundance of Glutathione Disulfide, in Cerebral Cortex, Astrocytes, Cells, Cultured (PMID 34265337)
- Curcumin inhibits the reaction [[lead acetate affects glutathione metabolic process] which results in increased abundance of Glutathione Disulfide], in Kidney (PMID 23292317)
- Curcumin inhibits the reaction [[lead acetate affects glutathione metabolic process] which results in increased abundance of Glutathione Disulfide], in Liver (PMID 23292317)
- [cyanoginosin LR results in increased glutathione metabolic process] which results in increased abundance of Glutathione Disulfide, in Hippocampus (PMID 30076769)
- [decabromodiphenyl ethane affects glutathione metabolic process] which results in increased abundance of Glutathione Disulfide, in Liver (PMID 35817173)
- Deferoxamine affects the reaction [AADAC protein affects the reaction [[Acetaminophen affects glutathione metabolic process] which results in increased abundance of Glutathione Disulfide]], in Liver (PMID 39367970)
- Deferoxamine affects the reaction [AADAC protein affects the reaction [[Carbon Tetrachloride affects glutathione metabolic process] which results in increased abundance of Glutathione Disulfide]], in Liver (PMID 39367970)
- Deferoxamine inhibits the reaction [[Acetaminophen affects glutathione metabolic process] which results in increased abundance of Glutathione Disulfide], in Liver (PMID 39367970)
- [Dextromethorphan affects glutathione metabolic process] which results in increased abundance of Glutathione Disulfide, in Prefrontal Cortex (PMID 34740715)
- diallyl disulfide inhibits the reaction [[Ethanol results in increased glutathione metabolic process] which results in increased abundance of Glutathione Disulfide], in Liver (PMID 35526736)
- [Dietary Fats affects glutathione metabolic process] which results in increased abundance of Glutathione Disulfide, in Testis (PMID 37952698)
- [Diethylhexyl Phthalate affects glutathione metabolic process] which results in increased abundance of Glutathione Disulfide, in Kidney (PMID 32500380)
- [Doxorubicin affects glutathione metabolic process] which results in decreased abundance of Glutathione Disulfide, in Heart (PMID 36100043)
- [[Emodin co-treated with 1-aminobenzotriazole] affects glutathione metabolic process] which results in increased abundance of Glutathione Disulfide, in Liver (PMID 34492313)
- [[Ergothioneine co-treated with naphthalene] affects glutathione metabolic process] which affects the abundance of Glutathione Disulfide, in Lung (PMID 38768835)
- [Ethanol results in increased glutathione metabolic process] which results in increased abundance of Glutathione Disulfide, in Liver (PMID 35526736)
- [[Folic Acid co-treated with Sodium Bicarbonate] affects glutathione metabolic process] which results in increased abundance of Glutathione Disulfide, in Kidney (PMID 25559736)
- [Folic Acid deficiency affects glutathione metabolic process] which results in increased abundance of Glutathione Disulfide, in Cochlea (PMID 25384423)
- Fomepizole inhibits the reaction [[Acetaminophen affects glutathione metabolic process] results in decreased abundance of [Glutathione co-treated with Glutathione Disulfide]], in Liver (PMID 29739258)
- [Fructose affects glutathione metabolic process] which results in increased abundance of Glutathione Disulfide, in Liver (PMID 28257781)
- Glycine inhibits the reaction [[lead acetate results in increased glutathione metabolic process] which results in increased abundance of Glutathione Disulfide], in Testis (PMID 36088639)
- Glycine inhibits the reaction [[lead acetate results in increased glutathione metabolic process] which results in increased abundance of Glutathione Disulfide], in Spermatozoa (PMID 36088639)
- [Halothane affects glutathione metabolic process] which results in increased abundance of Glutathione Disulfide, in Liver (PMID 32795494)
- [[Halothane co-treated with Dantrolene] affects glutathione metabolic process] which results in increased abundance of Glutathione Disulfide, in Liver (PMID 32795494)
- [[Halothane co-treated with Ryanodine] affects glutathione metabolic process] which results in increased abundance of Glutathione Disulfide, in Liver (PMID 32795494)
- [[Iron-Dextran Complex results in increased abundance of Iron] which affects glutathione metabolic process] which results in increased abundance of Glutathione Disulfide, in Retina (PMID 33285147)
- [lead acetate affects glutathione metabolic process] which results in increased abundance of Glutathione Disulfide, in Brain (PMID 23292317)
- [lead acetate affects glutathione metabolic process] which results in increased abundance of Glutathione Disulfide, in Kidney (PMID 23292317)
- [lead acetate affects glutathione metabolic process] which results in increased abundance of Glutathione Disulfide, in Liver (PMID 23292317)
- [lead acetate results in increased glutathione metabolic process] which results in increased abundance of Glutathione Disulfide, in Testis (PMID 36088639)
- [lead acetate results in increased glutathione metabolic process] which results in increased abundance of Glutathione Disulfide, in Spermatozoa (PMID 36088639)
- Melatonin inhibits the reaction [[nickel chloride results in increased glutathione metabolic process] which results in increased abundance of Glutathione Disulfide], in Heart (PMID 36421005)
- MitoTEMPO inhibits the reaction [[Acetaminophen affects glutathione metabolic process] which results in increased abundance of Glutathione Disulfide], in Liver (PMID 27002509)
- [Mitoxantrone affects glutathione metabolic process] which results in increased abundance of Glutathione Disulfide, in Myocytes, Cardiac, Cell Line, Intracellular Space (PMID 32894303)
- [naphthalene affects glutathione metabolic process] which results in increased abundance of Glutathione Disulfide, in Liver (PMID 38768835)
- [nickel chloride results in increased glutathione metabolic process] which results in increased abundance of Glutathione Disulfide, in Heart (PMID 36421005)
- [PARK7 protein affects glutathione metabolic process] which affects the abundance of Glutathione Disulfide, in Brain (PMID 24936441)
- Peptides inhibits the reaction [[Acetaminophen affects glutathione metabolic process] which results in increased abundance of Glutathione Disulfide], in Liver (PMID 28687253)
- [perfluorooctane sulfonic acid results in increased glutathione metabolic process] which results in increased abundance of Glutathione Disulfide, in Testis (PMID 36321694)
- Plant Extracts inhibits the reaction [[Acetaminophen affects glutathione metabolic process] which results in increased abundance of Glutathione Disulfide], in Liver (PMID 32677766)
- PRKCD gene mutant form inhibits the reaction [[tributyltin results in increased glutathione metabolic process] which results in increased abundance of Glutathione Disulfide], in Hippocampus (PMID 25895139)
- PRKCD protein affects the reaction [[Dextromethorphan affects glutathione metabolic process] which results in increased abundance of Glutathione Disulfide], in Prefrontal Cortex (PMID 34740715)
- protocatechuic acid inhibits the reaction [[sodium arsenite affects glutathione metabolic process] which results in increased abundance of Glutathione Disulfide], in Cerebral Cortex (PMID 33497687)
- rostafuroxin inhibits the reaction [[Dextromethorphan affects glutathione metabolic process] which results in increased abundance of Glutathione Disulfide], in Prefrontal Cortex (PMID 34740715)
- rottlerin inhibits the reaction [[Dextromethorphan affects glutathione metabolic process] which results in increased abundance of Glutathione Disulfide], in Prefrontal Cortex (PMID 34740715)
- rottlerin inhibits the reaction [[trimethyltin results in increased glutathione metabolic process] which results in increased abundance of Glutathione Disulfide], in Hippocampus (PMID 25895139)
- [Ryanodine affects glutathione metabolic process] which results in increased abundance of Glutathione Disulfide, in Liver (PMID 32795494)
- SIRT1 protein inhibits the reaction [[tert-Butyl Alcohol results in increased glutathione metabolic process] which results in increased abundance of Glutathione Disulfide], in Hippocampus, Neurons, Cell Line (PMID 29134718)
- [Smoke results in increased glutathione metabolic process] which results in increased abundance of Glutathione Disulfide, in Lung (PMID 29100208)
- [sodium arsenite affects glutathione metabolic process] which results in increased abundance of Glutathione Disulfide, in Cerebral Cortex (PMID 33497687)
- [SR 48692 affects glutathione metabolic process] which results in increased abundance of Glutathione Disulfide, in Testis (PMID 37952698)
- SR 48692 affects the reaction [[Dietary Fats affects glutathione metabolic process] which results in increased abundance of Glutathione Disulfide], in Testis (PMID 37952698)
- SRT1720 inhibits the reaction [[tert-Butyl Alcohol results in increased glutathione metabolic process] which results in increased abundance of Glutathione Disulfide], in Hippocampus, Neurons, Cell Line (PMID 29134718)
- [SRT1720 results in increased glutathione metabolic process] which results in decreased abundance of Glutathione Disulfide, in Hippocampus, Neurons, Cell Line (PMID 29134718)
- [tert-Butyl Alcohol results in increased glutathione metabolic process] which results in increased abundance of Glutathione Disulfide, in Hippocampus, Neurons, Cell Line (PMID 29134718)
- traxoprodil mesylate inhibits the reaction [[Dextromethorphan affects glutathione metabolic process] which results in increased abundance of Glutathione Disulfide], in Prefrontal Cortex (PMID 34740715)
- [trimethyltin results in increased glutathione metabolic process] which results in increased abundance of Glutathione Disulfide, in Hippocampus (PMID 25895139)
- TXNRD3 gene mutant form inhibits the reaction [Melatonin inhibits the reaction [[nickel chloride results in increased glutathione metabolic process] which results in increased abundance of Glutathione Disulfide]], in Heart (PMID 36421005)
- TXNRD3 gene mutant form promotes the reaction [[nickel chloride results in increased glutathione metabolic process] which results in increased abundance of Glutathione Disulfide], in Heart (PMID 36421005)
- [2-chloroethyl ethyl sulfide affects metabolic process] which results in increased abundance of Glutathione Disulfide, in Plasma (PMID 34534560)
- Glutathione Disulfide inhibits the reaction [[Disulfiram co-treated with Cysteine co-treated with Pyridoxal Phosphate] results in increased positive regulation of hydrogen sulfide biosynthetic process], in Liver, Subcellular Fractions (PMID 34242567)
